Mammalian target of rapamycin (mTOR) signaling pathway and possible involvement of rare diseases in the pathway
mTOR inhibitors in the pharmacologic management of tuberous sclerosis complex and their potential role in other rare neurodevelopmental disorders. David N. Franz, et al. Orphanet J Rare Dis. 2017;12:51. PMC5348752, Fig. 1

The mammalian target of rapamycin (mTOR) signaling pathway and possible involvement of rare diseases in the pathway. Stimulants such as insulin-like growth factor bind to tyrosine kinase receptors, which leads to the phosphorylation of phosphatidylinositol 3-kinase (PI3K) []. A cascade of subsequent phosphorylation events results in the activation of protein kinase B (AKT), which in turn phosphorylates and inhibits the TSC1/TSC2 complex, a negative regulator of mTOR that is directed against the positive regulator Ras homolog enriched in brain (Rheb). As a result, inhibition of the TSC1/TSC2 complex results in the activation of mTOR [–]. NF1-encoded neurofibromin and NF2-encoded Merlin proteins also act as negative regulators of the mTOR pathway. Neurofibromin functions as a Ras-GTPase activating protein that inhibits the actions of Ras on PI3K [], while Merlin acts directly on mTOR complex 1 (mTORC1) []. Sirolimus and everolimus both bind to and form complexes with FK506-binding protein-12 (FKBP12), resulting in the inhibition of mTORC1 activity []. While mechanisms are complex and not fully clear in Leigh and Down syndrome, evidence has shown a relationship between mTOR activity and ATP (Leigh syndrome), and decreased autophagy with increased protein production and oxidation with mTOR hyperactivation (Down syndrome) [, , ]
